S-adenosylmethionine synthase

Organism: Homo sapiens
Cofactors: 6 Magnesium, 3 Potassium

Reactions catalysed
Selenomethionine + Adenosine triphosphate + Water => Se-Adenosylselenomethionine + Phosphoric acid + Pyrophosphate
Adenosine triphosphate + L-Methionine + Water => S-Adenosylmethionine + Phosphate + Pyrophosphate

Subunits
S-adenosylmethionine synthase isoform type-2 (MAT2A, UniProt P31153), 2 copies, EC 2.5.1.6. Catalyzes the formation of S-adenosylmethionine from methionine and ATP.
Methionine adenosyltransferase 2 subunit beta (MAT2B, UniProt Q9NZL9). Non-catalytic regulatory subunit of S-adenosylmethionine synthetase 2 (MAT2A), an enzyme that catalyzes the formation of S-adenosylmethionine from methionine and ATP. Regulates the activity of S-adenosylmethionine synthetase 2 by changing its kinetic properties, rendering the enzyme more susceptible to S-adenosylmethionine inhibition.